Reaction: D-fructose:NADP+ 5-oxidoreductase
KEGG reaction R08651

Equation
D-Fructose + NADP+ <=> 5-Dehydro-D-fructose + NADPH + H+

Compounds
  NADPH (C00005, C21H30N7O17P3)
  NADP+ (C00006, C21H29N7O17P3)
  H+ (C00080, H)
  D-Fructose (C00095, C6H12O6)
  5-Dehydro-D-fructose (C00273, C6H10O6)

Substrate-product pairs
  NADPH / NADP+ (RC00001)
  D-Fructose / 5-Dehydro-D-fructose (RC00401)

Enzymes
  fructose 5-dehydrogenase (NADP+) (EC 1.1.1.124)
